Schematic diagram showing crosstalk between abscisic acid (ABA) and nitric oxide (NO) under drought stress
Plant Nitric Oxide Signaling under Drought Stress. Su-Ee Lau, et al. Plants (Basel). 2021 Feb;10(2):360. PMC7917642, F4

Schematic diagram showing crosstalk between abscisic acid (ABA) and nitric oxide (NO) under drought stress. Drought stress activates the regulation of 9-cis-epoxycarotenoid dioxygenase (NCED) gene to enhance biosynthesis of ABA at leaf vascular parenchyma cells, which are the primary sites for ABA biosynthesis. ABA molecule binds to the pyrabactin resistance1/PYR1-like/regulatory components of ABA (PYR/PYL/RCAR) receptors and protein phosphatase 2C (PPC2) to form ABA signalosome complexes. These ABA signalosome complexes phosphorylate either (I) sucrose nonfermenting 1 (SNF1)-related protein kinase 2 (SnRK2) in Ca2+ independent ABA signaling pathway or (II) calcium-dependent protein kinase (CDPK) in Ca2+ dependent ABA signaling. In Ca2+ independent ABA signaling pathway, SnRK2 proteins phosphorylated AREB/ABF, b-ZIP, ABI3, and ABI5 transcription factors to induce expression of drought-responsive genes, accumulation of compatible osmolytes, as well as synthesis of LEA proteins, dehydrin, and other stress-induced proteins or ion channels (e.g., SLAC1), and subsequently trigger ABA responses. In Ca2+ dependent ABA signaling pathway, CDPKs are activated by NO. The increase of Ca2+ and phosphorylated ion channels [SLAC1 and S-type anion channel 3 (SLAH3)] trigger a cascade of ABA responses. These include plasma membrane depolarization, decrease of turgor pressure, stomatal closure, and reduction of transpiration rate.

Text mining of the figure suggests these Homo sapiens genes: ABI3
